MNXR175858: RXN-9191.c

Reaction: S-adenosyl-L-homocysteine (MNXM1102167) + menaquinone-7 (MNXM12236) + H(+) (MNXM1) = demethylmenaquinone-7 (MNXM11332) + S-adenosyl-L-methionine (MNXM1363767)
Mass and charge balanced.
Compounds:
- S-adenosyl-L-homocysteine (MNXM1102167; chebi:57856), C14H20N6O5S, charge 0, SMILES NC1=NC=NC2=C1N=CN2[C@@H]1O[C@H](CSCC[C@H]([NH3+])C(=O)[O-])[C@@H](O)[C@H]1O
- menaquinone-7 (MNXM12236; chebi:44245), C46H64O2, charge 0, SMILES CC(C)=CCC/C(C)=C/CC/C(C)=C/CC/C(C)=C/CC/C(C)=C/CC/C(C)=C/CC/C(C)=C/CC1=C(C)C(=O)C2=CC=CC=C2C1=O
- H(+) (MNXM1; mnx:PROTON), H, charge 1, SMILES [H+]
- demethylmenaquinone-7 (MNXM11332; chebi:183163), C45H62O2, charge 0, SMILES CC(C)=CCC/C(C)=C/CC/C(C)=C/CC/C(C)=C/CC/C(C)=C/CC/C(C)=C/CC/C(C)=C/CC1=CC(=O)C2=C(C=CC=C2)C1=O
- S-adenosyl-L-methionine (MNXM1363767; chebi:59789), C15H23N6O5S, charge 1, SMILES C[S+](CC[C@H]([NH3+])C(=O)[O-])C[C@H]1O[C@@H](N2C=NC3=C2N=CN=C3N)[C@H](O)[C@@H]1O
EC numbers: 2.1.1.163 (demethylmenaquinone methyltransferase)

The same reaction in each source database:
- ModelSEED rxn21180 (RXN-9191.c): S-Adenosyl-L-methionine + DMK-7 = S-Adenosyl-homocysteine + H+ + Menaquinone 7
